NADPH dehydrogenase
Rhea reaction RHEA:13149

Enzyme classification: EC 1.6.99.1, NADPH dehydrogenase
Equation: A + NADPH + H(+) = AH2 + NADP(+)
Left side:
- A [hydrogen acceptor]: CHEBI:13193; formula R, charge 0; SMILES *
- NADPH [NADPH(4−)]: CHEBI:57783; formula C21H26N7O17P3, charge -4; SMILES NC(=O)C1=CN([C@@H]2O[C@H](COP(=O)([O-])OP(=O)([O-])OC[C@H]3O[C@@H](n4cnc5c(N)ncnc54)[C@H](OP(=O)([O-])[O-])[C@@H]3O)[C@@H](O)[C@H]2O)C=CC1
- H(+) [hydron]: CHEBI:15378; formula H, charge 1; SMILES [H+]
Right side:
- AH2 [hydrogen donor]: CHEBI:17499; formula H2R, charge 0; SMILES [H]*[H]
- NADP(+) [NADP(3−)]: CHEBI:58349; formula C21H25N7O17P3, charge -3; SMILES NC(=O)c1ccc[n+]([C@@H]2O[C@H](COP(=O)([O-])OP(=O)([O-])OC[C@H]3O[C@@H](n4cnc5c(N)ncnc54)[C@H](OP(=O)([O-])[O-])[C@@H]3O)[C@@H](O)[C@H]2O)c1
Reaction SMILES (left to right): *.NC(=O)C1=CN([C@@H]2O[C@H](COP(=O)([O-])OP(=O)([O-])OC[C@H]3O[C@@H](N4C=NC5=C4N=CN=C5N)[C@H](OP(=O)([O-])[O-])[C@@H]3O)[C@@H](O)[C@H]2O)C=CC1.[H+]>>[H]*[H].NC(=O)C1=CC=C[N+]([C@@H]2O[C@H](COP(=O)([O-])OP(=O)([O-])OC[C@H]3O[C@@H](N4C=NC5=C4N=CN=C5N)[C@H](OP(=O)([O-])[O-])[C@@H]3O)[C@@H](O)[C@H]2O)=C1
Status: approved, chemically balanced.
Gene Ontology function: GO:0003959 NADPH dehydrogenase activity
Cross-references: EcoCyc NQOR-RXN; MetaCyc NQOR-RXN; MetaCyc NADPH-DEHYDROGENASE-RXN; KEGG R00282
General form of 3 reaction(s):
- FADH2 + NADP(+) = FAD + NADPH + 2 H(+) (RHEA:30151)
- N-ethylmaleimide + NADPH + H(+) = N-ethylsuccinimide + NADP(+) (RHEA:35523)
- a quinone + NADPH + H(+) = a quinol + NADP(+) (RHEA:46164)

Enzymes curated in Swiss-Prot (49 proteins, 46 organisms):
- Aspergillus flavus (strain ATCC 200026 / FGSC A1120 / IAM 13836 / NRRL 3357 / JCM 12722 / SRRC 167): afvA, NADPH dehydrogenase afvA (B8N8Q9; experimental; PMID:38229304)
- Bacillus subtilis (strain 168): namA, NADPH dehydrogenase (P54550; experimental; PMID:12660247)
- Candida albicans (Yeast): EBP1, Probable NADPH dehydrogenase (P43084; experimental; PMID:8302868)
- Chloroflexus aggregans (strain MD-66 / DSM 9485): Cagg_2779, NADPH dehydrogenase (B8G5D6; experimental; PMID:33925162)
- Homo sapiens (Human): PYROXD1, tRNA ligase complex-associated NAD(P)H dehydrogenase PYROXD1 (Q8WU10; experimental; PMID:40069351)
- Saccharomyces cerevisiae (strain ATCC 204508 / S288c) (Baker's yeast): OYE3, NADPH dehydrogenase 3 (P41816; experimental; PMID:7836424); OYE2, NADPH dehydrogenase 2 (Q03558; experimental; PMID:7836424)
- Saccharomyces pastorianus (Lager yeast) (Saccharomyces cerevisiae x Saccharomyces eubayanus): OYE1, NADPH dehydrogenase 1 (Q02899; experimental; PMID:9830019, PMID:8454584)
- Bacillus anthracis: namA, NADPH dehydrogenase (Q81RK6; by sequence model)
- Bacillus anthracis (strain A0248): namA, NADPH dehydrogenase (C3P7Z9; by sequence model)
- Bacillus anthracis (strain CDC 684 / NRRL 3495): namA, NADPH dehydrogenase (C3L5F3; by sequence model)
- Bacillus cereus (strain 03BB102): namA, NADPH dehydrogenase (C1ERH2; by sequence model)
- Bacillus cereus (strain AH187): namA, NADPH dehydrogenase (B7HNI1; by sequence model)
- Bacillus cereus (strain AH820): namA, NADPH dehydrogenase (B7JKM7; by sequence model)
- Bacillus cereus (strain ATCC 10987 / NRS 248): namA, NADPH dehydrogenase (Q739N4; by sequence model)
- Bacillus cereus (strain ATCC 14579 / DSM 31 / CCUG 7414 / JCM 2152 / NBRC 15305 / NCIMB 9373 / NCTC 2599 / NRRL B-3711): namA, NADPH dehydrogenase (Q81EF6; by sequence model)
- Bacillus cereus (strain B4264): namA, NADPH dehydrogenase (B7HJE9; by sequence model)
- Bacillus cereus (strain G9842): namA, NADPH dehydrogenase (B7ITF9; by sequence model)
- Bacillus cereus (strain Q1): namA, NADPH dehydrogenase (B9IY25; by sequence model)
- Bacillus cereus (strain ZK / E33L): namA, NADPH dehydrogenase (Q63CC9; by sequence model)
- Bacillus cytotoxicus (strain DSM 22905 / CIP 110041 / 391-98 / NVH 391-98): namA, NADPH dehydrogenase (A7GNY4; by sequence model)
- Bacillus licheniformis (strain ATCC 14580 / DSM 13 / JCM 2505 / CCUG 7422 / NBRC 12200 / NCIMB 9375 / NCTC 10341 / NRRL NRS-1264 / Gibson 46): namA, NADPH dehydrogenase (Q65HN9; by sequence model)
- Bacillus mycoides (strain KBAB4) (Bacillus weihenstephanensis): namA, NADPH dehydrogenase (A9VRT5; by sequence model)
- Bacillus pumilus (strain SAFR-032): namA, NADPH dehydrogenase (A8FEW4; by sequence model)
- Bacillus thuringiensis (strain Al Hakam): namA, NADPH dehydrogenase (A0RD27; by sequence model)
- Bacillus thuringiensis subsp. konkukian (strain 97-27): namA, NADPH dehydrogenase (Q6HJU1; by sequence model)
- Bacillus velezensis (strain DSM 23117 / BGSC 10A6 / LMG 26770 / FZB42) (Bacillus amyloliquefaciens subsp. plantarum): namA, NADPH dehydrogenase (A7Z6E7; by sequence model)
- Bos taurus (Bovine): PYROXD1, tRNA ligase complex-associated NAD(P)H dehydrogenase PYROXD1 (A7YVH9; by similarity)
- Candida albicans (strain SC5314 / ATCC MYA-2876) (Yeast): EBP1, Probable NADPH dehydrogenase (A0A1D8PPK1; by similarity)
- Clostridium acetobutylicum (strain ATCC 824 / DSM 792 / JCM 1419 / IAM 19013 / LMG 5710 / NBRC 13948 / NRRL B-527 / VKM B-1787 / 2291 / W): namA, NADPH dehydrogenase (Q97E86; by sequence model)
- Danio rerio (Zebrafish) (Brachydanio rerio): pyroxd1, tRNA ligase complex-associated NAD(P)H dehydrogenase PYROXD1 (Q6PBT5; by similarity)
- Dictyostelium discoideum (Social amoeba): pyroxd1, tRNA ligase complex-associated NAD(P)H dehydrogenase PYROXD1 (Q54H36; by similarity)
- Drosophila melanogaster (Fruit fly): Pyroxd1, tRNA ligase complex-associated NAD(P)H dehydrogenase PYROXD1 (Q9VIP2; by similarity)
- Geobacillus kaustophilus (strain HTA426): namA, NADPH dehydrogenase (Q5KXG9; by sequence model)
- Geobacillus sp. (strain WCH70): namA, NADPH dehydrogenase (C5D427; by sequence model)
- Geobacillus thermodenitrificans (strain NG80-2): namA, NADPH dehydrogenase (A4IQK7; by sequence model)
- Halalkalibacterium halodurans (strain ATCC BAA-125 / DSM 18197 / FERM 7344 / JCM 9153 / C-125) (Bacillus halodurans): namA, NADPH dehydrogenase (Q9KCT8; by sequence model)
- Listeria innocua serovar 6a (strain ATCC BAA-680 / CLIP 11262): namA, NADPH dehydrogenase (Q928C2; by sequence model)
- Listeria monocytogenes serotype 4a (strain HCC23): namA, NADPH dehydrogenase (B8DBP0; by sequence model)
- Listeria monocytogenes serotype 4b (strain CLIP80459): namA, NADPH dehydrogenase (C1KYN8; by sequence model)
- Listeria monocytogenes serotype 4b (strain F2365): namA, NADPH dehydrogenase (Q71WV6; by sequence model)
- Listeria monocytogenes serovar 1/2a (strain ATCC BAA-679 / EGD-e): namA, NADPH dehydrogenase (Q8Y4H1; by sequence model)
- Listeria welshimeri serovar 6b (strain ATCC 35897 / DSM 20650 / CCUG 15529 / CIP 8149 / NCTC 11857 / SLCC 5334 / V8): namA, NADPH dehydrogenase (A0ALF5; by sequence model)
- Mus musculus (Mouse): Pyroxd1, tRNA ligase complex-associated NAD(P)H dehydrogenase PYROXD1 (Q3TMV7; by similarity)
- Pongo abelii (Sumatran orangutan) (Pongo pygmaeus abelii): PYROXD1, tRNA ligase complex-associated NAD(P)H dehydrogenase PYROXD1 (Q5REJ2; by similarity)
- Rattus norvegicus (Rat): Pyroxd1, tRNA ligase complex-associated NAD(P)H dehydrogenase PYROXD1 (Q68FS6; by similarity)
- Schizosaccharomyces pombe (strain 972 / ATCC 24843) (Fission yeast): SPBC23G7.10c, Putative NADPH dehydrogenase C23G7.10c (O94467); SPAC5H10.04, Putative NADPH dehydrogenase C5H10.04 (Q09670); SPAC5H10.10, Putative NADPH dehydrogenase C5H10.10 (Q09671)

Literature: PMID:12660247
